A KEGG ortholog group

This ortholog is histamine-gated chloride channel.
KEGG ortholog K05397
Symbol: HCL, HISCL

Genes in model organisms:
* Drosophila melanogaster (fruit fly): HisCl1, ort
